A compound

Properties:
- Formula: C21H24N2O5S2
- Exact mass: 448.1127
- Mol weight: 448.56

Classification:
- Prodrugs [br08324.html]

This compound is Temocaprilat.
KEGG compound C11373
Also called: RS 5139

Cross-references:
- CAS: 110221-53-9
- PubChem: 13547
- ChEBI: 9436
- J-GLOBAL: J246.111K
